15-Hydroxy-11 alpha,9 alpha-(epoxymethano)prosta-5,13-dienoic Acid
Cavia porcellus, Comparative Toxicogenomics Database, MeSH D019796

Interactions in context:
- 15-Hydroxy-11 alpha,9 alpha-(epoxymethano)prosta-5,13-dienoic Acid binds to and results in increased activity of TBXA2R protein (PMID 7644563)
